Relations of Homo sapiens LINC01493 in Comparative Toxicogenomics Database, through Pathway Commons

LINC01493 is affected by sodium arsenite [PMID 29301061].